SAM regulon
Desulfovibrio vulgaris str. Miyazaki F, RegPrecise 3

Biological process: Methionine biosynthesis
Effector: S-adenosylmethionine
Regulator family: RF00162
Regulog: SAM - Desulfovibrionales
Regulator type: RNA regulatory element
Size: 1 genes in 1 operons
Method: comparative genomics reconstruction; positions are relative to the first gene's start codon

Regulated operons:
- DvMF_3066. Element: CCATTCATGGAGAGA... at -410 (score 45). Genes: DvMF_3066: Hypothetical protein.
